A human disease entry

Genes:
  LRP5 (LDL receptor related protein 5)

Pathways:
  mTOR signaling pathway (hsa04150)
  Wnt signaling pathway (hsa04310)
  Parathyroid hormone synthesis, secretion and action (hsa04928)

Name of this disease: Worth type autosomal dominant osteosclerosis
KEGG disease H00450
Also called: Endosteal hyperostosis
Category: Congenital malformation

Worth type autosomal dominant osteosclerosis, also known as endosteal hyperostosis, is a genetic disorder characterized by high bone density. Craniofacial anomalies develop during adolescence. This disease is caused by missense mutations in the LRP5, a co-receptor for Wnt.

Classification:
  Human diseases in ICD-11 classification > 20 Developmental anomalies > Multiple developmental anomalies or syndromes > LD24  Syndromes with skeletal anomalies as a major feature

Cross-references:
  ICD-11: LD24.1Y
  MeSH: C536748
  OMIM: 144750

References:
  Van Wesenbeeck L et al. Six novel missense mutations in the LDL receptor-related protein 5 (LRP5) gene in different conditions with an increased bone density. Am J Hum Genet 72:763-71 (2003) doi:10.1086/368277
  Gelman MI. Autosomal dominant osteosclerosis. Radiology 125:289-96 (1977) PMID:198844
